Organism: Drosophila melanogaster
Source: DroID transcription factor to gene interactions

Targets from REDfly-18-JAN-11 (3):
- Ser (Serrate)
- vg (vestigial)
- Sox15 (Sox box protein 15)

Transcription factor: Su(H) (Suppressor of Hairless)
